Phospholipid metabolism in Protochlamydia amoebophila (strain UWE25)

Class: Lipid metabolism

Member: Phosphate acyltransferase, gene plsX (pc1314), UniProt Q6MBL1, EC 2.3.1.274
  a fatty acyl-[ACP] + phosphate = an acyl phosphate + holo-[ACP] [RHEA:42292]
  Location: Cytoplasm
  Function: Catalyzes the reversible formation of acyl-phosphate (acyl-PO(4)) from acyl-[acyl-carrier-protein] (acyl-ACP). This enzyme utilizes acyl-ACP as fatty acyl donor, but not acyl-CoA.
  Evidence for the pathway: by sequence model
